Possible Homo sapiens genes, matched automatically to the figure's text: PRKAG1, AKT2, MFAP1, TBC1D4, PRKAB1, PRKAB2, AKT1, PRKAG2, PRKAA2, AKT3, PRKAA1, TBC1D1, PRKAG3, SLC2A4

Caption: Schematic overview of the regulation of GLUT4 translocation. Insulin stimulates Akt phosphorylation and activity, whereas muscle contraction activates AMPK by inducing phosphorylation of Thr172 and by allosteric activation by AMP. Muscle contraction can also activate Akt, but the importance of this signaling pathway for glucose uptake remains unclear. AMPK and Akt are established kinases of the phosphorylation sites on AS160 and TBC1D1 investigated in this study, but other kinases activated by muscle contraction could also be involved. P, phosphorylation; ?, putative protein or mechanism. Solid arrows illustrate established relationships between stimuli, signals, and glucose transport; dashed arrows are used for putative interactions.
Paper: Sustained AS160 and TBC1D1 phosphorylations in human skeletal muscle 30 min after a single bout of exercise. M. H. Vendelbo, et al. J Appl Physiol (1985). 2014 Aug 1;117(3):289-296. PMC4971896, Fig. 6
Pathway figure: Schematic overview of the regulation of GLUT4 translocation
